Pathway figure: Histone Acetylation Changes in Plant Response to Drought Stress
Paper: Histone Acetylation Changes in Plant Response to Drought Stress. Shuang Li, et al. Genes (Basel). 2021 Sep;12(9):1409. PMC8468061, F4

Caption: A model of HDA6-mediated glycolysis-acetic acid-JA drought response signaling pathway.
